Curated chemical-gene interactions, Comparative Toxicogenomics Database (part 94 of 110)
Organism: Homo sapiens

- [NOG protein co-treated with trichostatin A co-treated with the compound co-treated with 4-(5-benzo(1,3)dioxol-5-yl-4-pyridin-2-yl-1H-imidazol-2-yl)benzamide] results in increased expression of PPM1K mRNA (PMID 27188386)
- [NOG protein co-treated with trichostatin A co-treated with the compound co-treated with 4-(5-benzo(1,3)dioxol-5-yl-4-pyridin-2-yl-1H-imidazol-2-yl)benzamide] results in increased expression of PPP1R3B mRNA (PMID 27188386)
- [NOG protein co-treated with trichostatin A co-treated with the compound co-treated with 4-(5-benzo(1,3)dioxol-5-yl-4-pyridin-2-yl-1H-imidazol-2-yl)benzamide] results in increased expression of PPP1R3D mRNA (PMID 27188386)
- [NOG protein co-treated with trichostatin A co-treated with the compound co-treated with 4-(5-benzo(1,3)dioxol-5-yl-4-pyridin-2-yl-1H-imidazol-2-yl)benzamide] results in increased expression of PPP2R1B mRNA (PMID 27188386)
- [NOG protein co-treated with trichostatin A co-treated with the compound co-treated with 4-(5-benzo(1,3)dioxol-5-yl-4-pyridin-2-yl-1H-imidazol-2-yl)benzamide] results in increased expression of PPP2R2A mRNA (PMID 27188386)
- [NOG protein co-treated with trichostatin A co-treated with the compound co-treated with 4-(5-benzo(1,3)dioxol-5-yl-4-pyridin-2-yl-1H-imidazol-2-yl)benzamide] results in increased expression of PPP2R5C mRNA (PMID 27188386)
- [NOG protein co-treated with trichostatin A co-treated with the compound co-treated with 4-(5-benzo(1,3)dioxol-5-yl-4-pyridin-2-yl-1H-imidazol-2-yl)benzamide] results in increased expression of PRAG1 mRNA (PMID 27188386)
- [NOG protein co-treated with trichostatin A co-treated with the compound co-treated with 4-(5-benzo(1,3)dioxol-5-yl-4-pyridin-2-yl-1H-imidazol-2-yl)benzamide] results in increased expression of PRCP mRNA (PMID 27188386)
- [NOG protein co-treated with trichostatin A co-treated with the compound co-treated with 4-(5-benzo(1,3)dioxol-5-yl-4-pyridin-2-yl-1H-imidazol-2-yl)benzamide] results in increased expression of PRDM1 mRNA (PMID 27188386)
- [NOG protein co-treated with trichostatin A co-treated with the compound co-treated with 4-(5-benzo(1,3)dioxol-5-yl-4-pyridin-2-yl-1H-imidazol-2-yl)benzamide] results in increased expression of PRELP mRNA (PMID 27188386)
- [NOG protein co-treated with trichostatin A co-treated with the compound co-treated with 4-(5-benzo(1,3)dioxol-5-yl-4-pyridin-2-yl-1H-imidazol-2-yl)benzamide] results in increased expression of PREX1 mRNA (PMID 27188386)
- [NOG protein co-treated with trichostatin A co-treated with the compound co-treated with 4-(5-benzo(1,3)dioxol-5-yl-4-pyridin-2-yl-1H-imidazol-2-yl)benzamide] results in increased expression of PRKAR1A mRNA (PMID 27188386)
- [NOG protein co-treated with trichostatin A co-treated with the compound co-treated with 4-(5-benzo(1,3)dioxol-5-yl-4-pyridin-2-yl-1H-imidazol-2-yl)benzamide] results in increased expression of PRKCA mRNA (PMID 27188386)
- [NOG protein co-treated with trichostatin A co-treated with the compound co-treated with 4-(5-benzo(1,3)dioxol-5-yl-4-pyridin-2-yl-1H-imidazol-2-yl)benzamide] results in increased expression of PRKCE mRNA (PMID 27188386)
- [NOG protein co-treated with trichostatin A co-treated with the compound co-treated with 4-(5-benzo(1,3)dioxol-5-yl-4-pyridin-2-yl-1H-imidazol-2-yl)benzamide] results in increased expression of PRKCH mRNA (PMID 27188386)
- [NOG protein co-treated with trichostatin A co-treated with the compound co-treated with 4-(5-benzo(1,3)dioxol-5-yl-4-pyridin-2-yl-1H-imidazol-2-yl)benzamide] results in increased expression of PRNP mRNA (PMID 27188386)
- [NOG protein co-treated with trichostatin A co-treated with the compound co-treated with 4-(5-benzo(1,3)dioxol-5-yl-4-pyridin-2-yl-1H-imidazol-2-yl)benzamide] results in increased expression of PRRC2C mRNA (PMID 27188386)
- [NOG protein co-treated with trichostatin A co-treated with the compound co-treated with 4-(5-benzo(1,3)dioxol-5-yl-4-pyridin-2-yl-1H-imidazol-2-yl)benzamide] results in increased expression of PRRG1 mRNA (PMID 27188386)
- [NOG protein co-treated with trichostatin A co-treated with the compound co-treated with 4-(5-benzo(1,3)dioxol-5-yl-4-pyridin-2-yl-1H-imidazol-2-yl)benzamide] results in increased expression of PRSS12 mRNA (PMID 27188386)
- [NOG protein co-treated with trichostatin A co-treated with the compound co-treated with 4-(5-benzo(1,3)dioxol-5-yl-4-pyridin-2-yl-1H-imidazol-2-yl)benzamide] results in increased expression of PRSS8 mRNA (PMID 27188386)
- [NOG protein co-treated with trichostatin A co-treated with the compound co-treated with 4-(5-benzo(1,3)dioxol-5-yl-4-pyridin-2-yl-1H-imidazol-2-yl)benzamide] results in increased expression of PTEN mRNA (PMID 27188386)
- [NOG protein co-treated with trichostatin A co-treated with the compound co-treated with 4-(5-benzo(1,3)dioxol-5-yl-4-pyridin-2-yl-1H-imidazol-2-yl)benzamide] results in increased expression of PTN mRNA (PMID 27188386)
- [NOG protein co-treated with trichostatin A co-treated with the compound co-treated with 4-(5-benzo(1,3)dioxol-5-yl-4-pyridin-2-yl-1H-imidazol-2-yl)benzamide] results in increased expression of PTPRE mRNA (PMID 27188386)
- [NOG protein co-treated with trichostatin A co-treated with the compound co-treated with 4-(5-benzo(1,3)dioxol-5-yl-4-pyridin-2-yl-1H-imidazol-2-yl)benzamide] results in increased expression of PWWP2B mRNA (PMID 27188386)
- [NOG protein co-treated with trichostatin A co-treated with the compound co-treated with 4-(5-benzo(1,3)dioxol-5-yl-4-pyridin-2-yl-1H-imidazol-2-yl)benzamide] results in increased expression of PYGL mRNA (PMID 27188386)
- [NOG protein co-treated with trichostatin A co-treated with the compound co-treated with 4-(5-benzo(1,3)dioxol-5-yl-4-pyridin-2-yl-1H-imidazol-2-yl)benzamide] results in increased expression of QKI mRNA (PMID 27188386)
- [NOG protein co-treated with trichostatin A co-treated with the compound co-treated with 4-(5-benzo(1,3)dioxol-5-yl-4-pyridin-2-yl-1H-imidazol-2-yl)benzamide] results in increased expression of RAB11FIP4 mRNA (PMID 27188386)
- [NOG protein co-treated with trichostatin A co-treated with the compound co-treated with 4-(5-benzo(1,3)dioxol-5-yl-4-pyridin-2-yl-1H-imidazol-2-yl)benzamide] results in increased expression of RAB13 mRNA (PMID 27188386)
- [NOG protein co-treated with trichostatin A co-treated with the compound co-treated with 4-(5-benzo(1,3)dioxol-5-yl-4-pyridin-2-yl-1H-imidazol-2-yl)benzamide] results in increased expression of RAB20 mRNA (PMID 27188386)
- [NOG protein co-treated with trichostatin A co-treated with the compound co-treated with 4-(5-benzo(1,3)dioxol-5-yl-4-pyridin-2-yl-1H-imidazol-2-yl)benzamide] results in increased expression of RAB25 mRNA (PMID 27188386)
- [NOG protein co-treated with trichostatin A co-treated with the compound co-treated with 4-(5-benzo(1,3)dioxol-5-yl-4-pyridin-2-yl-1H-imidazol-2-yl)benzamide] results in increased expression of RAB31 mRNA (PMID 27188386)
- [NOG protein co-treated with trichostatin A co-treated with the compound co-treated with 4-(5-benzo(1,3)dioxol-5-yl-4-pyridin-2-yl-1H-imidazol-2-yl)benzamide] results in increased expression of RAB3C mRNA (PMID 27188386)
- [NOG protein co-treated with trichostatin A co-treated with the compound co-treated with 4-(5-benzo(1,3)dioxol-5-yl-4-pyridin-2-yl-1H-imidazol-2-yl)benzamide] results in increased expression of RAB3GAP2 mRNA (PMID 27188386)
- [NOG protein co-treated with trichostatin A co-treated with the compound co-treated with 4-(5-benzo(1,3)dioxol-5-yl-4-pyridin-2-yl-1H-imidazol-2-yl)benzamide] results in increased expression of RABGAP1L mRNA (PMID 27188386)
- [NOG protein co-treated with trichostatin A co-treated with the compound co-treated with 4-(5-benzo(1,3)dioxol-5-yl-4-pyridin-2-yl-1H-imidazol-2-yl)benzamide] results in increased expression of RADX mRNA (PMID 27188386)
- [NOG protein co-treated with trichostatin A co-treated with the compound co-treated with 4-(5-benzo(1,3)dioxol-5-yl-4-pyridin-2-yl-1H-imidazol-2-yl)benzamide] results in increased expression of RASA3 mRNA (PMID 27188386)
- [NOG protein co-treated with trichostatin A co-treated with the compound co-treated with 4-(5-benzo(1,3)dioxol-5-yl-4-pyridin-2-yl-1H-imidazol-2-yl)benzamide] results in increased expression of RASEF mRNA (PMID 27188386)
- [NOG protein co-treated with trichostatin A co-treated with the compound co-treated with 4-(5-benzo(1,3)dioxol-5-yl-4-pyridin-2-yl-1H-imidazol-2-yl)benzamide] results in increased expression of RASGRP1 mRNA (PMID 27188386)
- [NOG protein co-treated with trichostatin A co-treated with the compound co-treated with 4-(5-benzo(1,3)dioxol-5-yl-4-pyridin-2-yl-1H-imidazol-2-yl)benzamide] results in increased expression of RASL12 mRNA (PMID 27188386)
- [NOG protein co-treated with trichostatin A co-treated with the compound co-treated with 4-(5-benzo(1,3)dioxol-5-yl-4-pyridin-2-yl-1H-imidazol-2-yl)benzamide] results in increased expression of RASSF3 mRNA (PMID 27188386)
- [NOG protein co-treated with trichostatin A co-treated with the compound co-treated with 4-(5-benzo(1,3)dioxol-5-yl-4-pyridin-2-yl-1H-imidazol-2-yl)benzamide] results in increased expression of RBFOX1 mRNA (PMID 27188386)
- [NOG protein co-treated with trichostatin A co-treated with the compound co-treated with 4-(5-benzo(1,3)dioxol-5-yl-4-pyridin-2-yl-1H-imidazol-2-yl)benzamide] results in increased expression of RBMS3 mRNA (PMID 27188386)
- [NOG protein co-treated with trichostatin A co-treated with the compound co-treated with 4-(5-benzo(1,3)dioxol-5-yl-4-pyridin-2-yl-1H-imidazol-2-yl)benzamide] results in increased expression of RBP1 mRNA (PMID 27188386)
- [NOG protein co-treated with trichostatin A co-treated with the compound co-treated with 4-(5-benzo(1,3)dioxol-5-yl-4-pyridin-2-yl-1H-imidazol-2-yl)benzamide] results in increased expression of RBPMS2 mRNA (PMID 27188386)
- [NOG protein co-treated with trichostatin A co-treated with the compound co-treated with 4-(5-benzo(1,3)dioxol-5-yl-4-pyridin-2-yl-1H-imidazol-2-yl)benzamide] results in increased expression of RCAN1 mRNA (PMID 27188386)
- [NOG protein co-treated with trichostatin A co-treated with the compound co-treated with 4-(5-benzo(1,3)dioxol-5-yl-4-pyridin-2-yl-1H-imidazol-2-yl)benzamide] results in increased expression of REEP5 mRNA (PMID 27188386)
- [NOG protein co-treated with trichostatin A co-treated with the compound co-treated with 4-(5-benzo(1,3)dioxol-5-yl-4-pyridin-2-yl-1H-imidazol-2-yl)benzamide] results in increased expression of RELL1 mRNA (PMID 27188386)
- [NOG protein co-treated with trichostatin A co-treated with the compound co-treated with 4-(5-benzo(1,3)dioxol-5-yl-4-pyridin-2-yl-1H-imidazol-2-yl)benzamide] results in increased expression of RELN mRNA (PMID 27188386)
- [NOG protein co-treated with trichostatin A co-treated with the compound co-treated with 4-(5-benzo(1,3)dioxol-5-yl-4-pyridin-2-yl-1H-imidazol-2-yl)benzamide] results in increased expression of RFTN2 mRNA (PMID 27188386)
- [NOG protein co-treated with trichostatin A co-treated with the compound co-treated with 4-(5-benzo(1,3)dioxol-5-yl-4-pyridin-2-yl-1H-imidazol-2-yl)benzamide] results in increased expression of RFX4 mRNA (PMID 27188386)
- [NOG protein co-treated with trichostatin A co-treated with the compound co-treated with 4-(5-benzo(1,3)dioxol-5-yl-4-pyridin-2-yl-1H-imidazol-2-yl)benzamide] results in increased expression of RGS5 mRNA (PMID 27188386)
- [NOG protein co-treated with trichostatin A co-treated with the compound co-treated with 4-(5-benzo(1,3)dioxol-5-yl-4-pyridin-2-yl-1H-imidazol-2-yl)benzamide] results in increased expression of RHBDF1 mRNA (PMID 27188386)
- [NOG protein co-treated with trichostatin A co-treated with the compound co-treated with 4-(5-benzo(1,3)dioxol-5-yl-4-pyridin-2-yl-1H-imidazol-2-yl)benzamide] results in increased expression of RHOB mRNA (PMID 27188386)
- [NOG protein co-treated with trichostatin A co-treated with the compound co-treated with 4-(5-benzo(1,3)dioxol-5-yl-4-pyridin-2-yl-1H-imidazol-2-yl)benzamide] results in increased expression of RHOBTB3 mRNA (PMID 27188386)
- [NOG protein co-treated with trichostatin A co-treated with the compound co-treated with 4-(5-benzo(1,3)dioxol-5-yl-4-pyridin-2-yl-1H-imidazol-2-yl)benzamide] results in increased expression of RHOJ mRNA (PMID 27188386)
- [NOG protein co-treated with trichostatin A co-treated with the compound co-treated with 4-(5-benzo(1,3)dioxol-5-yl-4-pyridin-2-yl-1H-imidazol-2-yl)benzamide] results in increased expression of RHOQ mRNA (PMID 27188386)
- [NOG protein co-treated with trichostatin A co-treated with the compound co-treated with 4-(5-benzo(1,3)dioxol-5-yl-4-pyridin-2-yl-1H-imidazol-2-yl)benzamide] results in increased expression of RIMS1 mRNA (PMID 27188386)
- [NOG protein co-treated with trichostatin A co-treated with the compound co-treated with 4-(5-benzo(1,3)dioxol-5-yl-4-pyridin-2-yl-1H-imidazol-2-yl)benzamide] results in increased expression of RIMS2 mRNA (PMID 27188386)
- [NOG protein co-treated with trichostatin A co-treated with the compound co-treated with 4-(5-benzo(1,3)dioxol-5-yl-4-pyridin-2-yl-1H-imidazol-2-yl)benzamide] results in increased expression of RIOX2 mRNA (PMID 27188386)
- [NOG protein co-treated with trichostatin A co-treated with the compound co-treated with 4-(5-benzo(1,3)dioxol-5-yl-4-pyridin-2-yl-1H-imidazol-2-yl)benzamide] results in increased expression of RIPK4 mRNA (PMID 27188386)
- [NOG protein co-treated with trichostatin A co-treated with the compound co-treated with 4-(5-benzo(1,3)dioxol-5-yl-4-pyridin-2-yl-1H-imidazol-2-yl)benzamide] results in increased expression of RND3 mRNA (PMID 27188386)
- [NOG protein co-treated with trichostatin A co-treated with the compound co-treated with 4-(5-benzo(1,3)dioxol-5-yl-4-pyridin-2-yl-1H-imidazol-2-yl)benzamide] results in increased expression of RNF43 mRNA (PMID 27188386)
- [NOG protein co-treated with trichostatin A co-treated with the compound co-treated with 4-(5-benzo(1,3)dioxol-5-yl-4-pyridin-2-yl-1H-imidazol-2-yl)benzamide] results in increased expression of ROR1 mRNA (PMID 27188386)
- [NOG protein co-treated with trichostatin A co-treated with the compound co-treated with 4-(5-benzo(1,3)dioxol-5-yl-4-pyridin-2-yl-1H-imidazol-2-yl)benzamide] results in increased expression of ROR2 mRNA (PMID 27188386)
- [NOG protein co-treated with trichostatin A co-treated with the compound co-treated with 4-(5-benzo(1,3)dioxol-5-yl-4-pyridin-2-yl-1H-imidazol-2-yl)benzamide] results in increased expression of RPL22L1 mRNA (PMID 27188386)
- [NOG protein co-treated with trichostatin A co-treated with the compound co-treated with 4-(5-benzo(1,3)dioxol-5-yl-4-pyridin-2-yl-1H-imidazol-2-yl)benzamide] results in increased expression of RPS24 mRNA (PMID 27188386)
- [NOG protein co-treated with trichostatin A co-treated with the compound co-treated with 4-(5-benzo(1,3)dioxol-5-yl-4-pyridin-2-yl-1H-imidazol-2-yl)benzamide] results in increased expression of RPS27 mRNA (PMID 27188386)
- [NOG protein co-treated with trichostatin A co-treated with the compound co-treated with 4-(5-benzo(1,3)dioxol-5-yl-4-pyridin-2-yl-1H-imidazol-2-yl)benzamide] results in increased expression of RPS6KA5 mRNA (PMID 27188386)
- [NOG protein co-treated with trichostatin A co-treated with the compound co-treated with 4-(5-benzo(1,3)dioxol-5-yl-4-pyridin-2-yl-1H-imidazol-2-yl)benzamide] results in increased expression of RRBP1 mRNA (PMID 27188386)
- [NOG protein co-treated with trichostatin A co-treated with the compound co-treated with 4-(5-benzo(1,3)dioxol-5-yl-4-pyridin-2-yl-1H-imidazol-2-yl)benzamide] results in increased expression of RREB1 mRNA (PMID 27188386)
- [NOG protein co-treated with trichostatin A co-treated with the compound co-treated with 4-(5-benzo(1,3)dioxol-5-yl-4-pyridin-2-yl-1H-imidazol-2-yl)benzamide] results in increased expression of RRS1 mRNA (PMID 27188386)
- [NOG protein co-treated with trichostatin A co-treated with the compound co-treated with 4-(5-benzo(1,3)dioxol-5-yl-4-pyridin-2-yl-1H-imidazol-2-yl)benzamide] results in increased expression of RUNX1T1 mRNA (PMID 27188386)
- [NOG protein co-treated with trichostatin A co-treated with the compound co-treated with 4-(5-benzo(1,3)dioxol-5-yl-4-pyridin-2-yl-1H-imidazol-2-yl)benzamide] results in increased expression of S100A10 mRNA (PMID 27188386)
- [NOG protein co-treated with trichostatin A co-treated with the compound co-treated with 4-(5-benzo(1,3)dioxol-5-yl-4-pyridin-2-yl-1H-imidazol-2-yl)benzamide] results in increased expression of S100A11 mRNA (PMID 27188386)
- [NOG protein co-treated with trichostatin A co-treated with the compound co-treated with 4-(5-benzo(1,3)dioxol-5-yl-4-pyridin-2-yl-1H-imidazol-2-yl)benzamide] results in increased expression of S100A6 mRNA (PMID 27188386)
- [NOG protein co-treated with trichostatin A co-treated with the compound co-treated with 4-(5-benzo(1,3)dioxol-5-yl-4-pyridin-2-yl-1H-imidazol-2-yl)benzamide] results in increased expression of S100B mRNA (PMID 27188386)
- [NOG protein co-treated with trichostatin A co-treated with the compound co-treated with 4-(5-benzo(1,3)dioxol-5-yl-4-pyridin-2-yl-1H-imidazol-2-yl)benzamide] results in increased expression of SAMD4A mRNA (PMID 27188386)
- [NOG protein co-treated with trichostatin A co-treated with the compound co-treated with 4-(5-benzo(1,3)dioxol-5-yl-4-pyridin-2-yl-1H-imidazol-2-yl)benzamide] results in increased expression of SAR1B mRNA (PMID 27188386)
- [NOG protein co-treated with trichostatin A co-treated with the compound co-treated with 4-(5-benzo(1,3)dioxol-5-yl-4-pyridin-2-yl-1H-imidazol-2-yl)benzamide] results in increased expression of SAT1 mRNA (PMID 27188386)
- [NOG protein co-treated with trichostatin A co-treated with the compound co-treated with 4-(5-benzo(1,3)dioxol-5-yl-4-pyridin-2-yl-1H-imidazol-2-yl)benzamide] results in increased expression of SBF2 mRNA (PMID 27188386)
- [NOG protein co-treated with trichostatin A co-treated with the compound co-treated with 4-(5-benzo(1,3)dioxol-5-yl-4-pyridin-2-yl-1H-imidazol-2-yl)benzamide] results in increased expression of SCFD2 mRNA (PMID 27188386)
- [NOG protein co-treated with trichostatin A co-treated with the compound co-treated with 4-(5-benzo(1,3)dioxol-5-yl-4-pyridin-2-yl-1H-imidazol-2-yl)benzamide] results in increased expression of SCGB3A2 mRNA (PMID 27188386)
- [NOG protein co-treated with trichostatin A co-treated with the compound co-treated with 4-(5-benzo(1,3)dioxol-5-yl-4-pyridin-2-yl-1H-imidazol-2-yl)benzamide] results in increased expression of SCML1 mRNA (PMID 27188386)
- [NOG protein co-treated with trichostatin A co-treated with the compound co-treated with 4-(5-benzo(1,3)dioxol-5-yl-4-pyridin-2-yl-1H-imidazol-2-yl)benzamide] results in increased expression of SCN1A mRNA (PMID 27188386)
- [NOG protein co-treated with trichostatin A co-treated with the compound co-treated with 4-(5-benzo(1,3)dioxol-5-yl-4-pyridin-2-yl-1H-imidazol-2-yl)benzamide] results in increased expression of SCN4B mRNA (PMID 27188386)
- [NOG protein co-treated with trichostatin A co-treated with the compound co-treated with 4-(5-benzo(1,3)dioxol-5-yl-4-pyridin-2-yl-1H-imidazol-2-yl)benzamide] results in increased expression of SCNN1A mRNA (PMID 27188386)
- [NOG protein co-treated with trichostatin A co-treated with the compound co-treated with 4-(5-benzo(1,3)dioxol-5-yl-4-pyridin-2-yl-1H-imidazol-2-yl)benzamide] results in increased expression of SCRG1 mRNA (PMID 27188386)
- [NOG protein co-treated with trichostatin A co-treated with the compound co-treated with 4-(5-benzo(1,3)dioxol-5-yl-4-pyridin-2-yl-1H-imidazol-2-yl)benzamide] results in increased expression of SDC4 mRNA (PMID 27188386)
- [NOG protein co-treated with trichostatin A co-treated with the compound co-treated with 4-(5-benzo(1,3)dioxol-5-yl-4-pyridin-2-yl-1H-imidazol-2-yl)benzamide] results in increased expression of SEC24D mRNA (PMID 27188386)
- [NOG protein co-treated with trichostatin A co-treated with the compound co-treated with 4-(5-benzo(1,3)dioxol-5-yl-4-pyridin-2-yl-1H-imidazol-2-yl)benzamide] results in increased expression of SELENOP mRNA (PMID 27188386)
- [NOG protein co-treated with trichostatin A co-treated with the compound co-treated with 4-(5-benzo(1,3)dioxol-5-yl-4-pyridin-2-yl-1H-imidazol-2-yl)benzamide] results in increased expression of SEMA3C mRNA (PMID 27188386)
- [NOG protein co-treated with trichostatin A co-treated with the compound co-treated with 4-(5-benzo(1,3)dioxol-5-yl-4-pyridin-2-yl-1H-imidazol-2-yl)benzamide] results in increased expression of SEMA3E mRNA (PMID 27188386)
- [NOG protein co-treated with trichostatin A co-treated with the compound co-treated with 4-(5-benzo(1,3)dioxol-5-yl-4-pyridin-2-yl-1H-imidazol-2-yl)benzamide] results in increased expression of SEPTIN6 mRNA (PMID 27188386)
- [NOG protein co-treated with trichostatin A co-treated with the compound co-treated with 4-(5-benzo(1,3)dioxol-5-yl-4-pyridin-2-yl-1H-imidazol-2-yl)benzamide] results in increased expression of SERPINB9 mRNA (PMID 27188386)
- [NOG protein co-treated with trichostatin A co-treated with the compound co-treated with 4-(5-benzo(1,3)dioxol-5-yl-4-pyridin-2-yl-1H-imidazol-2-yl)benzamide] results in increased expression of SETD5 mRNA (PMID 27188386)
- [NOG protein co-treated with trichostatin A co-treated with the compound co-treated with 4-(5-benzo(1,3)dioxol-5-yl-4-pyridin-2-yl-1H-imidazol-2-yl)benzamide] results in increased expression of SETD7 mRNA (PMID 27188386)
- [NOG protein co-treated with trichostatin A co-treated with the compound co-treated with 4-(5-benzo(1,3)dioxol-5-yl-4-pyridin-2-yl-1H-imidazol-2-yl)benzamide] results in increased expression of SEZ6 mRNA (PMID 27188386)
- [NOG protein co-treated with trichostatin A co-treated with the compound co-treated with 4-(5-benzo(1,3)dioxol-5-yl-4-pyridin-2-yl-1H-imidazol-2-yl)benzamide] results in increased expression of SFMBT2 mRNA (PMID 27188386)
- [NOG protein co-treated with trichostatin A co-treated with the compound co-treated with 4-(5-benzo(1,3)dioxol-5-yl-4-pyridin-2-yl-1H-imidazol-2-yl)benzamide] results in increased expression of SFN mRNA (PMID 27188386)
- [NOG protein co-treated with trichostatin A co-treated with the compound co-treated with 4-(5-benzo(1,3)dioxol-5-yl-4-pyridin-2-yl-1H-imidazol-2-yl)benzamide] results in increased expression of SGK1 mRNA (PMID 27188386)
- [NOG protein co-treated with trichostatin A co-treated with the compound co-treated with 4-(5-benzo(1,3)dioxol-5-yl-4-pyridin-2-yl-1H-imidazol-2-yl)benzamide] results in increased expression of SGK3 mRNA (PMID 27188386)
- [NOG protein co-treated with trichostatin A co-treated with the compound co-treated with 4-(5-benzo(1,3)dioxol-5-yl-4-pyridin-2-yl-1H-imidazol-2-yl)benzamide] results in increased expression of SGMS2 mRNA (PMID 27188386)
- [NOG protein co-treated with trichostatin A co-treated with the compound co-treated with 4-(5-benzo(1,3)dioxol-5-yl-4-pyridin-2-yl-1H-imidazol-2-yl)benzamide] results in increased expression of SGPP1 mRNA (PMID 27188386)
- [NOG protein co-treated with trichostatin A co-treated with the compound co-treated with 4-(5-benzo(1,3)dioxol-5-yl-4-pyridin-2-yl-1H-imidazol-2-yl)benzamide] results in increased expression of SH3KBP1 mRNA (PMID 27188386)
- [NOG protein co-treated with trichostatin A co-treated with the compound co-treated with 4-(5-benzo(1,3)dioxol-5-yl-4-pyridin-2-yl-1H-imidazol-2-yl)benzamide] results in increased expression of SH3PXD2A mRNA (PMID 27188386)
- [NOG protein co-treated with trichostatin A co-treated with the compound co-treated with 4-(5-benzo(1,3)dioxol-5-yl-4-pyridin-2-yl-1H-imidazol-2-yl)benzamide] results in increased expression of SH3YL1 mRNA (PMID 27188386)
- [NOG protein co-treated with trichostatin A co-treated with the compound co-treated with 4-(5-benzo(1,3)dioxol-5-yl-4-pyridin-2-yl-1H-imidazol-2-yl)benzamide] results in increased expression of SHANK2 mRNA (PMID 27188386)
- [NOG protein co-treated with trichostatin A co-treated with the compound co-treated with 4-(5-benzo(1,3)dioxol-5-yl-4-pyridin-2-yl-1H-imidazol-2-yl)benzamide] results in increased expression of SHC1 mRNA (PMID 27188386)
- [NOG protein co-treated with trichostatin A co-treated with the compound co-treated with 4-(5-benzo(1,3)dioxol-5-yl-4-pyridin-2-yl-1H-imidazol-2-yl)benzamide] results in increased expression of SIX1 mRNA (PMID 27188386)
- [NOG protein co-treated with trichostatin A co-treated with the compound co-treated with 4-(5-benzo(1,3)dioxol-5-yl-4-pyridin-2-yl-1H-imidazol-2-yl)benzamide] results in increased expression of SKAP2 mRNA (PMID 27188386)
- [NOG protein co-treated with trichostatin A co-treated with the compound co-treated with 4-(5-benzo(1,3)dioxol-5-yl-4-pyridin-2-yl-1H-imidazol-2-yl)benzamide] results in increased expression of SLC16A1 mRNA (PMID 27188386)
- [NOG protein co-treated with trichostatin A co-treated with the compound co-treated with 4-(5-benzo(1,3)dioxol-5-yl-4-pyridin-2-yl-1H-imidazol-2-yl)benzamide] results in increased expression of SLC16A3 mRNA (PMID 27188386)
- [NOG protein co-treated with trichostatin A co-treated with the compound co-treated with 4-(5-benzo(1,3)dioxol-5-yl-4-pyridin-2-yl-1H-imidazol-2-yl)benzamide] results in increased expression of SLC16A4 mRNA (PMID 27188386)
- [NOG protein co-treated with trichostatin A co-treated with the compound co-treated with 4-(5-benzo(1,3)dioxol-5-yl-4-pyridin-2-yl-1H-imidazol-2-yl)benzamide] results in increased expression of SLC16A7 mRNA (PMID 27188386)
- [NOG protein co-treated with trichostatin A co-treated with the compound co-treated with 4-(5-benzo(1,3)dioxol-5-yl-4-pyridin-2-yl-1H-imidazol-2-yl)benzamide] results in increased expression of SLC18B1 mRNA (PMID 27188386)
- [NOG protein co-treated with trichostatin A co-treated with the compound co-treated with 4-(5-benzo(1,3)dioxol-5-yl-4-pyridin-2-yl-1H-imidazol-2-yl)benzamide] results in increased expression of SLC1A3 mRNA (PMID 27188386)
- [NOG protein co-treated with trichostatin A co-treated with the compound co-treated with 4-(5-benzo(1,3)dioxol-5-yl-4-pyridin-2-yl-1H-imidazol-2-yl)benzamide] results in increased expression of SLC22A15 mRNA (PMID 27188386)
- [NOG protein co-treated with trichostatin A co-treated with the compound co-treated with 4-(5-benzo(1,3)dioxol-5-yl-4-pyridin-2-yl-1H-imidazol-2-yl)benzamide] results in increased expression of SLC23A2 mRNA (PMID 27188386)
- [NOG protein co-treated with trichostatin A co-treated with the compound co-treated with 4-(5-benzo(1,3)dioxol-5-yl-4-pyridin-2-yl-1H-imidazol-2-yl)benzamide] results in increased expression of SLC27A6 mRNA (PMID 27188386)
- [NOG protein co-treated with trichostatin A co-treated with the compound co-treated with 4-(5-benzo(1,3)dioxol-5-yl-4-pyridin-2-yl-1H-imidazol-2-yl)benzamide] results in increased expression of SLC2A13 mRNA (PMID 27188386)
- [NOG protein co-treated with trichostatin A co-treated with the compound co-treated with 4-(5-benzo(1,3)dioxol-5-yl-4-pyridin-2-yl-1H-imidazol-2-yl)benzamide] results in increased expression of SLC2A3 mRNA (PMID 27188386)
- [NOG protein co-treated with trichostatin A co-treated with the compound co-treated with 4-(5-benzo(1,3)dioxol-5-yl-4-pyridin-2-yl-1H-imidazol-2-yl)benzamide] results in increased expression of SLC30A10 mRNA (PMID 27188386)
- [NOG protein co-treated with trichostatin A co-treated with the compound co-treated with 4-(5-benzo(1,3)dioxol-5-yl-4-pyridin-2-yl-1H-imidazol-2-yl)benzamide] results in increased expression of SLC35F2 mRNA (PMID 27188386)
- [NOG protein co-treated with trichostatin A co-treated with the compound co-treated with 4-(5-benzo(1,3)dioxol-5-yl-4-pyridin-2-yl-1H-imidazol-2-yl)benzamide] results in increased expression of SLC39A8 mRNA (PMID 27188386)
- [NOG protein co-treated with trichostatin A co-treated with the compound co-treated with 4-(5-benzo(1,3)dioxol-5-yl-4-pyridin-2-yl-1H-imidazol-2-yl)benzamide] results in increased expression of SLC40A1 mRNA (PMID 27188386)
- [NOG protein co-treated with trichostatin A co-treated with the compound co-treated with 4-(5-benzo(1,3)dioxol-5-yl-4-pyridin-2-yl-1H-imidazol-2-yl)benzamide] results in increased expression of SLC44A5 mRNA (PMID 27188386)
- [NOG protein co-treated with trichostatin A co-treated with the compound co-treated with 4-(5-benzo(1,3)dioxol-5-yl-4-pyridin-2-yl-1H-imidazol-2-yl)benzamide] results in increased expression of SLC5A3 mRNA (PMID 27188386)
- [NOG protein co-treated with trichostatin A co-treated with the compound co-treated with 4-(5-benzo(1,3)dioxol-5-yl-4-pyridin-2-yl-1H-imidazol-2-yl)benzamide] results in increased expression of SLC6A6 mRNA (PMID 27188386)
- [NOG protein co-treated with trichostatin A co-treated with the compound co-treated with 4-(5-benzo(1,3)dioxol-5-yl-4-pyridin-2-yl-1H-imidazol-2-yl)benzamide] results in increased expression of SLC7A11 mRNA (PMID 27188386)
- [NOG protein co-treated with trichostatin A co-treated with the compound co-treated with 4-(5-benzo(1,3)dioxol-5-yl-4-pyridin-2-yl-1H-imidazol-2-yl)benzamide] results in increased expression of SLC7A2 mRNA (PMID 27188386)
- [NOG protein co-treated with trichostatin A co-treated with the compound co-treated with 4-(5-benzo(1,3)dioxol-5-yl-4-pyridin-2-yl-1H-imidazol-2-yl)benzamide] results in increased expression of SLC7A5 mRNA (PMID 27188386)
- [NOG protein co-treated with trichostatin A co-treated with the compound co-treated with 4-(5-benzo(1,3)dioxol-5-yl-4-pyridin-2-yl-1H-imidazol-2-yl)benzamide] results in increased expression of SLCO4C1 mRNA (PMID 27188386)
- [NOG protein co-treated with trichostatin A co-treated with the compound co-treated with 4-(5-benzo(1,3)dioxol-5-yl-4-pyridin-2-yl-1H-imidazol-2-yl)benzamide] results in increased expression of SLCO6A1 mRNA (PMID 27188386)
- [NOG protein co-treated with trichostatin A co-treated with the compound co-treated with 4-(5-benzo(1,3)dioxol-5-yl-4-pyridin-2-yl-1H-imidazol-2-yl)benzamide] results in increased expression of SLF2 mRNA (PMID 27188386)

Compound: dorsomorphin (MeSH C516138)
